Organism: Lodderomyces elongisporus (strain ATCC 11503 / CBS 2605 / JCM 1781 / NBRC 1676 / NRRL YB-4239) (Yeast) (Saccharomyces elongisporus)

Member: Very-long-chain 3-oxoacyl-CoA reductase, gene LELG_03198, UniProt A5E0R1, EC 1.1.1.330
  a very-long-chain (3R)-3-hydroxyacyl-CoA + NADP(+) = a very-long-chain 3-oxoacyl-CoA + NADPH + H(+) [RHEA:48680]
  Location: Endoplasmic reticulum membrane; Single-pass membrane protein
  Function: Component of the microsomal membrane bound fatty acid elongation system, which produces the 26-carbon very long-chain fatty acids (VLCFA) from palmitate. Catalyzes the reduction of the 3-ketoacyl-CoA intermediate that is formed in each cycle of fatty acid elongation. VLCFAs serve as precursors for ceramide and sphingolipids.
  Evidence for the pathway: by similarity

Pathway: fatty acid biosynthesis (lipid metabolism) in Lodderomyces elongisporus (strain ATCC 11503 / CBS 2605 / JCM 1781 / NBRC 1676 / NRRL YB-4239) (Yeast) (Saccharomyces elongisporus).
